Causal activity model. Organism: Homo sapiens.

1. nucleoside diphosphate kinase activity, enabled by NME2 [direct assay: PMID 9488696]

Gene products: NME2

Model: NME2 (HGNC:7850)